Participants:
- (E)-phenylacetaldehyde oxime: CHEBI:47793; formula C8H9NO, charge 0; SMILES O/N=C/Cc1ccccc1
- (Z)-phenylacetaldehyde oxime: CHEBI:50723; formula C8H9NO, charge 0; SMILES O/N=C\Cc1ccccc1
Reaction SMILES (left to right): O/N=C/CC1=CC=CC=C1>>O/N=C\CC1=CC=CC=C1
Status: approved, chemically balanced.

Literature: PMID:25015725

These participants make up RHEA:52160: (E)-phenylacetaldehyde oxime = (Z)-phenylacetaldehyde oxime
Cross-references: MetaCyc RXN-12065; KEGG R10041
Comment: RHEA:52160 part of RHEA:52156
